# TENT2
Type: protein
Organism: Homo sapiens
Identifier: Q6PIY7
Protein name: Poly(A) RNA polymerase GLD2

Curated causal relations that act on it:
1. AKT1 (RAC-alpha serine/threonine-protein kinase) down-regulates the activity of TENT2 by phosphorylation at Ser116 (LSGERRYsMPPLFHT).
  Evidence (PMID 31057087; Homo sapiens, HEK-293 cell): We found that Gld2 activity is regulated by site-specific phosphorylation in its disordered N-terminal domain. We identified two phosphorylation sites (S62, S110) where phosphomimetic substitutions increased Gld2 activity and one site (S116) that markedly reduced activity. Using mass spectrometry, we confirmed that HEK 293 cells readily phosphorylate the N-terminus of Gld2. We identified protein kinase A (PKA) and protein kinase B (Akt1) as the kinases that site-specifically phosphorylate Gld2 at S116, abolishing Gld2-mediated nucleotide addition.
2. PKA (protein family: PRKACA, PRKACG, PRKACB) down-regulates the activity of TENT2 by phosphorylation.
  Evidence (PMID 31057087; Homo sapiens, HEK-293 cell; inferred from 70% family members): We found that Gld2 activity is regulated by site-specific phosphorylation in its disordered N-terminal domain. We identified two phosphorylation sites (S62, S110) where phosphomimetic substitutions increased Gld2 activity and one site (S116) that markedly reduced activity. Using mass spectrometry, we confirmed that HEK 293 cells readily phosphorylate the N-terminus of Gld2. We identified protein kinase A (PKA) and protein kinase B (Akt1) as the kinases that site-specifically phosphorylate Gld2 at S116, abolishing Gld2-mediated nucleotide addition.
3. PRKACA (cAMP-dependent protein kinase catalytic subunit alpha) down-regulates the activity of TENT2 by phosphorylation at Ser116 (LSGERRYsMPPLFHT).
  Evidence (PMID 31057087; Homo sapiens): We found that Gld2 activity is regulated by site-specific phosphorylation in its disordered N-terminal domain. We identified two phosphorylation sites (S62, S110) where phosphomimetic substitutions increased Gld2 activity and one site (S116) that markedly reduced activity. Using mass spectrometry, we confirmed that HEK 293 cells readily phosphorylate the N-terminus of Gld2. We identified protein kinase A (PKA) and protein kinase B (Akt1) as the kinases that site-specifically phosphorylate Gld2 at S116, abolishing Gld2-mediated nucleotide addition.
4. PRKACB (cAMP-dependent protein kinase catalytic subunit beta) down-regulates the activity of TENT2 by phosphorylation at Ser116 (LSGERRYsMPPLFHT).
  Evidence (PMID 31057087; Homo sapiens): We found that Gld2 activity is regulated by site-specific phosphorylation in its disordered N-terminal domain. We identified two phosphorylation sites (S62, S110) where phosphomimetic substitutions increased Gld2 activity and one site (S116) that markedly reduced activity. Using mass spectrometry, we confirmed that HEK 293 cells readily phosphorylate the N-terminus of Gld2. We identified protein kinase A (PKA) and protein kinase B (Akt1) as the kinases that site-specifically phosphorylate Gld2 at S116, abolishing Gld2-mediated nucleotide addition.
5. PRKACG (cAMP-dependent protein kinase catalytic subunit gamma) down-regulates the activity of TENT2 by phosphorylation at Ser116 (LSGERRYsMPPLFHT).
  Evidence (PMID 31057087; Homo sapiens, HEK-293 cell): We found that Gld2 activity is regulated by site-specific phosphorylation in its disordered N-terminal domain. We identified two phosphorylation sites (S62, S110) where phosphomimetic substitutions increased Gld2 activity and one site (S116) that markedly reduced activity. Using mass spectrometry, we confirmed that HEK 293 cells readily phosphorylate the N-terminus of Gld2. We identified protein kinase A (PKA) and protein kinase B (Akt1) as the kinases that site-specifically phosphorylate Gld2 at S116, abolishing Gld2-mediated nucleotide addition.